2-isopropylmalate synthase
KEGG ortholog K01649
Symbol: leuA, IMS
EC: 2.3.3.13

## Reactions catalysed
  alpha-Isopropylmalate + CoA <=> Acetyl-CoA + 3-Methyl-2-oxobutanoic acid + H2O (R01213)

## Pathways
  Valine, leucine and isoleucine biosynthesis (map00290)
  Pyruvate metabolism (map00620)
  Metabolic pathways (map01100)
  Biosynthesis of secondary metabolites (map01110)
  2-Oxocarboxylic acid metabolism (map01210)
  Biosynthesis of amino acids (map01230)

## Modules
  Leucine biosynthesis, 2-oxoisovalerate => 2-oxoisocaproate (M00432)

## Functional classification
  Enzymes > 2. Transferases > 2.3  Acyltransferases > 2.3.3  Acyl groups converted into alkyl groups on transfer > 2.3.3.13  2-isopropylmalate synthase
  Enzymes of 2-oxocarboxylic acid metabolism [br01601.html] > 2-Oxoacid chain elongation

## Genes in model organisms
  Saccharomyces cerevisiae (budding yeast): LEU4, LEU9
  Arabidopsis thaliana (thale cress): MAML-4, IMS1
  Escherichia coli K-12 MG1655: leuA
  Bacillus subtilis subsp. subtilis 168: leuA
  Schizosaccharomyces pombe (fission yeast): leu3
  Oryza sativa japonica (Japanese rice): 4349745, 4351460
  Mycobacterium tuberculosis H37Rv: leuA
  Pseudomonas aeruginosa PAO1: PA1217, leuA
  Synechocystis sp. PCC 6803: leuA

## Cross-references
  COG: COG0119
  GO: 0003852

## References
  Kohlhaw G et al. Alpha-isopropylmalate synthase from Salmonella typhimurium. Purification and properties. J Biol Chem 244:2218-25 (1969) PMID:4976555
  Ricca E and Calvo JM. The nucleotide sequence of leuA from Salmonella typhimurium. Nucleic Acids Res 18:1290 (1990) PMID:2181403
